Agmatine biosynthesis in Pelobacter propionicus (strain DSM 2379 / NBRC 103807 / OttBd1)

Class: Amine and polyamine biosynthesis

Sub-pathway: agmatine from L-arginine
Step 1 of 1: Biosynthetic arginine decarboxylase, gene speA (Ppro_2606), UniProt A1AS90, EC 4.1.1.19
  L-arginine + H(+) = agmatine + CO2 [RHEA:17641]
  Cofactors: Mg(2+), pyridoxal 5'-phosphate
  Function: Catalyzes the biosynthesis of agmatine from arginine.
  Evidence for the pathway: by sequence model
